Pathway: glycolysis
Organism: Wolbachia sp. subsp. Drosophila simulans (strain wRi)

Class: Carbohydrate degradation

Sub-pathway: pyruvate from D-glyceraldehyde 3-phosphate
Step 2 of 5: Phosphoglycerate kinase, gene pgk (WRi_011430), UniProt C0R4J5, EC 2.7.2.3
  (2R)-3-phosphoglycerate + ATP = (2R)-3-phospho-glyceroyl phosphate + ADP [RHEA:14801]
  Location: Cytoplasm
  Evidence for the pathway: by sequence model
Step 4 of 5: Enolase, gene eno (WRi_002510), UniProt C0R5N4, EC 4.2.1.11
  (2R)-2-phosphoglycerate = phosphoenolpyruvate + H2O [RHEA:10164]
  Cofactors: Mg(2+)
  Location: Cytoplasm. Secreted. Cell surface
  Evidence for the pathway: by sequence model
